Organism: Rattus norvegicus
Source: CORUM 5.0

Subunits:
1. Pick1
2. Prkca

Complex: Pick1-Pkca complex, TPA (tissue plasminogen activator) treated